VIPR1 (vasoactive intestinal peptide receptor 1)
Signalling relations curated in SPIKE. Organism: Homo sapiens.

- Member of: SECRETIN receptors (family)
- Interacts with: CALM3 [PMID 15670850]